Curated chemical-gene interactions, Comparative Toxicogenomics Database
Organism: Tetranychus urticae

The compound results in increased activity of protein:
- RDL (PMID 22330756)

Interactions in context:
- bifenazate promotes the reaction [the compound results in increased activity of RDL protein] (PMID 22330756)
- diazene promotes the reaction [the compound results in increased activity of RDL protein] (PMID 22330756)

Compound: gamma-Aminobutyric Acid (MeSH D005680)
